# LiuQ regulon

Organism: Ralstonia metallidurans CH34
Source: RegPrecise 3
Regulator type: Transcription factor
Regulation mode: repressor
Size: 4 genes in 2 operons
Method: comparative genomics reconstruction; positions are relative to the first gene's start codon

Regulated operons:
Operon Rmet_0610-Rmet_0609-Rmet_0608
  Sites: TTGAATGTTACTCAA at -149 (score 5.1); TTGAGTATTACTCAA at -48 (score 5.6)
  Rmet_0610: AMP-dependent synthetase and ligase
  Rmet_0609: Methylcrotonyl-CoA carboxylase biotin-containing subunit (EC 6.4.1.4)
  Rmet_0608: Methylcrotonyl-CoA carboxylase carboxyl transferase subunit (EC 6.4.1.4)
Operon Rmet_0611
  Sites: TTGAGTAATACTCAA at -212 (score 5.6); TTGAGTAACATTCAA at -111 (score 5.1)
  Rmet_0611: Predicted branched-chain amino acid degradation regulator LiuQ, TetR family

Biological process: Branched-chain amino acid degradation
Regulator family: TetR
Regulator locus tag: Rmet_0611
Regulog: LiuQ - Ralstonia
